17-(4-hydroxyphenyl)heptadecanoyl-[(phenol)carboxyphthiodiolenone synthase] (cpd42661) in ModelSEED biochemistry

Formed in:
- ATP + 17-(4-hydroxyphenyl)heptadecanoate + holo-[(phenol)carboxyphthiodiolenone synthase] <=> PPi + AMP + 17-(4-hydroxyphenyl)heptadecanoyl-[(phenol)carboxyphthiodiolenone synthase] (rxn53953)
- 17-(4-hydroxyphenyl)heptadecanoyl adenylate + holo-[(phenol)carboxyphthiodiolenone synthase] <=> AMP + H+ + 17-(4-hydroxyphenyl)heptadecanoyl-[(phenol)carboxyphthiodiolenone synthase] (rxn53954)
Consumed in:
- 5 NADPH + 10 H+ + 3 Malonyl-CoA + 2 D-methylmalonyl-CoA + 17-(4-hydroxyphenyl)heptadecanoyl-[(phenol)carboxyphthiodiolenone synthase] <=> 2 H2O + 5 NADP + 5 CoA + 5 CO2 + C35-(phenol)carboxyphthiodiolenone-[(phenol)carboxyphthiodiolenone synthase] (rxn54351)